penicillin G biosynthetic gene cluster (FunBGCs FBGC00382)

Organism: Penicillium rubens Wisconsin 54-1255
Core enzymes: NRPS

Genes, in cluster order
- pcbAB (ABR12615.1; 3791 aa, -): nonribosomal peptide synthetase PcbAB
- pcbC (ABR12616.1; 331 aa, +): Fe(II)-dependent dioxygenase PcbC
- penDE (ABR12617.1; 357 aa, +): acyltransferase PenDE

References: PMID 17548217, doi:10.1016/j.fgb.2007.03.008